A lipid-related gene of Drosophila melanogaster (LIPID MAPS Proteome Database).

Similarity: Contains 1 basic helix-loop-helix (bHLH) domain.
GO function: RNA polymerase II core promoter proximal region sequence-specific DNA binding transcription factor activity involved in positive regulation of transcription (IDA)
GO process: cell morphogenesis (IMP); fatty acid biosynthetic process (NAS); fatty acid homeostasis (IMP); phagocytosis (IMP); positive regulation of transcription, DNA-templated (TAS); regulation of fatty acid biosynthetic process (TAS); SREBP signaling pathway (IDA)
GO component: endoplasmic reticulum membrane (IDA); membrane (IDA); nuclear membrane (IDA); nucleus (IDA)
Domains: Myc-type, basic helix-loop-helix (bHLH) domain

Together, these records describe HLH106, Helix loop helix protein 106 (Drosophila melanogaster).